Left side:
- 15-methylhexadecasphing-4-enine 1-phosphate [15-methylhexadecasphing-4-enine 1-phosphate(1−)]: CHEBI:70991; formula C17H35NO5P, charge -1; SMILES CC(C)CCCCCCCCC/C=C/[C@@H](O)[C@@H]([NH3+])COP(=O)([O-])[O-]
Right side:
- (2E)-13-methyltetradecenal [trans-13-methyltetradec-2-enal]: CHEBI:70995; formula C15H28O, charge 0; SMILES CC(C)CCCCCCCCC/C=C/C=O
- phosphoethanolamine [O-phosphonatoethanaminium(1−)]: CHEBI:58190; formula C2H7NO4P, charge -1; SMILES [NH3+]CCOP(=O)([O-])[O-]
Reaction SMILES (left to right): CC(C)CCCCCCCCC/C=C/[C@@H](O)[C@@H]([NH3+])COP(=O)([O-])[O-]>>[H]C(=O)/C=C/CCCCCCCCCC(C)C.[NH3+]CCOP(=O)([O-])[O-]
Status: approved, chemically balanced.

Enzymes curated in Swiss-Prot (1 proteins, 1 organisms):
- Caenorhabditis elegans: spl-1, Sphingosine-1-phosphate lyase (Q9Y194; physiological direction left-to-right; curator inference; PMID:12682045)

Literature: PMID:9334171

These participants make up RHEA:34719: 15-methylhexadecasphing-4-enine 1-phosphate = (2E)-13-methyltetradecenal + phosphoethanolamine
Specific form of: a sphingoid 1-phosphate = a fatty aldehyde + phosphoethanolamine (RHEA:39999)
